isorhamnetin + S-adenosyl-L-methionine = 3',4'-O-dimethylquercetin + S-adenosyl-L-homocysteine + 2 H(+)
Rhea reaction RHEA:74723

Participants:
- isorhamnetin [isorhamnetin(1−)]: CHEBI:144055; formula C16H11O7, charge -1; SMILES COc1cc(-c2oc3cc([O-])cc(O)c3c(=O)c2O)ccc1O
- S-adenosyl-L-methionine [S-adenosyl-L-methionine zwitterion]: CHEBI:59789; formula C15H23N6O5S, charge 1; SMILES C[S+](CC[C@H]([NH3+])C(=O)[O-])C[C@H]1O[C@@H](n2cnc3c(N)ncnc32)[C@H](O)[C@@H]1O
- 3',4'-O-dimethylquercetin [quercetin 3',4'-dimethyl ether(2−)]: CHEBI:194064; formula C17H12O7, charge -2; SMILES COc1ccc(-c2oc3cc([O-])cc(O)c3c(=O)c2[O-])cc1OC
- S-adenosyl-L-homocysteine [S-adenosyl-L-homocysteine zwitterion]: CHEBI:57856; formula C14H20N6O5S, charge 0; SMILES Nc1ncnc2c1ncn2[C@@H]1O[C@H](CSCC[C@H]([NH3+])C(=O)[O-])[C@@H](O)[C@H]1O
- 2 x H(+) [hydron]: CHEBI:15378; formula H, charge 1; SMILES [H+]
Reaction SMILES (left to right): COC1=C(O)C=CC(C2=C(O)C(=O)C3=C(C=C([O-])C=C3O)O2)=C1.C[S+](CC[C@H]([NH3+])C(=O)[O-])C[C@H]1O[C@@H](N2C=NC3=C2N=CN=C3N)[C@H](O)[C@@H]1O>>COC1=CC=C(C2=C([O-])C(=O)C3=C(O)C=C([O-])C=C3O2)C=C1OC.NC1=NC=NC2=C1N=CN2[C@@H]1O[C@H](CSCC[C@H]([NH3+])C(=O)[O-])[C@@H](O)[C@H]1O.[H+].[H+]
Status: approved, chemically balanced.
Gene Ontology function: GO:0102767 flavanone 4'-O-methyltransferase activity
Cross-references: MetaCyc RXN-13931
Specific form of: a 4'-hydroxyflavanone + S-adenosyl-L-methionine = a 4'-methoxyflavanone + S-adenosyl-L-homocysteine + H(+) (RHEA:31743)

Enzymes curated in Swiss-Prot (3 proteins, 3 organisms):
- Mentha piperita (Peppermint) (Mentha aquatica x Mentha spicata): OMT4, Flavonoid 4'-O-methyltransferase 4 (Q6VMV8; physiological direction left-to-right; experimental; PMID:14697269)
- Solanum habrochaites (Wild tomato) (Lycopersicon hirsutum): MOMT2, Myricetin 7/4'-O-methyltransferase 2 (F2YTN5; physiological direction left-to-right; experimental; PMID:21343428)
- Solanum lycopersicum (Tomato) (Lycopersicon esculentum): MOMT2, Myricetin 7/4'-O-methyltransferase 2 (A0A3Q7GYG2; physiological direction left-to-right; by similarity)

Literature: PMID:14697269, PMID:21343428
